Organism: Escherichia coli
Category: Metabolite Pathway / Metabolic

## Summary
The metabolism of starch and sucrose begins with D-fructose interacting with a D-glucose in a reversible reaction through a maltodextrin glucosidase resulting in a water molecule and a sucrose. D-fructose is phosphorylated through an ATP driven fructokinase resulting in the release of an ADP, a hydrogen ion and a Beta-D-fructofuranose 6-phosphate. This compound can also be introduced into the cytoplasm through either a mannose PTS permease or a hexose-6-phosphate:phosphate antiporter. The Beta-D-fructofuranose 6-phosphate is isomerized through a phosphoglucose isomerase resulting in a Beta-D-glucose 6-phosphate. This compound can also be incorporated by glucose PTS permease or a hexose-6-phosphate:phosphate antiporter. The beta-D-glucose 6 phosphate can also be produced by a D-glucose being phosphorylated by an ATP-driven glucokinase resulting in a ADP, a hydrogen ion and a Beta-D-glucose 6 phosphate. The beta-D-glucose can produce alpha-D-glucose-1-phosphate by two methods: 1.-Beta-D-glucose is isomerized into an alpha-D-Glucose 6-phosphate and then interacts in a reversible reaction through a phosphoglucomutase-1 resulting in a alpha-D-glucose-1-phosphate. 2.-Beta-D-glucose interacts with a putative beta-phosphoglucomutase resulting in a Beta-D-glucose 1-phosphate. Beta-D-glucose 1-phosphate can be incorporated into the cytoplasm through a glucose PTS permease. This compound is then isomerized into a Alpha-D-glucose-1-phosphate The beta-D-glucose can cycle back into a D-fructose by first interacting with D-fructose in a reversible reaction through a Polypeptide: predicted glucosyltransferase resulting in the release of a phosphate and a sucrose. The sucrose then interacts in a reversible reaction with a water molecule through a maltodextrin glucosidase resulting in a D-glucose and a D-fructose. Alpha-D-glucose-1-phosphate can produce glycogen in by two different sets of reactions: 1.-Alpha-D-glucose-1-phosphate interacts with a hydrogen ion and an ATP through a glucose-1-phosphate adenylyltransferase resulting in a pyrophosphate and an ADP-glucose. The ADP-glucose then interacts with an amylose through a glycogen synthase resulting in the release of an ADP and an Amylose. The amylose then interacts with 1,4-α-glucan branching enzyme resulting in glycogen 2.- Alpha-D-glucose-1-phosphate interacts with amylose through a maltodextrin phosphorylase resulting in a phosphate and a glycogen. Alpha-D-glucose-1-phosphate can also interacts with UDP-galactose through a galactose-1-phosphate uridylyltransferase resulting in a galactose 1-phosphate and a Uridine diphosphate glucose. The UDP-glucose then interacts with an alpha-D-glucose 6-phosphate through a trehalose-6-phosphate synthase resulting in a uridine 5'-diphosphate, a hydrogen ion and a Trehalose 6- phosphate. The latter compound can also be incorporated into the cytoplasm through a trehalose PTS permease. Trehalose interacts with a water molecule through a trehalose-6-phosphate phosphatase resulting in the release of a phosphate and an alpha,alpha-trehalose.The alpha,alpha-trehalose can also be obtained from glycogen being metabolized through a glycogen debranching enzyme resulting in a the alpha, alpha-trehalose. This compound ca then be hydrated through a cytoplasmic trehalase resulting in the release of an alpha-D-glucose and a beta-d-glucose. Alpha-D-glucose-1-phosphate can be metabolized to produce dTDP-Beta-L-rhamnose. This happens by Alpha-D-glucose-1-phosphate reacting with a dTTP and a hydrogen ion through a dTDP-glucose pyrophosphorylase resulting in the release of a pyrophosphate and a dTDP-alpha-D-glucose. This coumpound in turn reacts with a dTDP-glucose 4,6-dehydratase resulting in the release of a water molecule and a dTDP-4-dehydro-6-deoxy-alpha-D-glucopyranose. The latter compound reacts with a dTDP-4-dehydrorhamnose 3,5-epimerase resulting in the release of a dTDP-4-dehydro-beta-L-rhamnose. This compound in turn gets metabolized by a NADPH dependent dTDP-4-dehydrorhamnose reductase resulting in a release of a NADP and a dTDP-beta-L-rhamnose Glycogen is then metabolized by reacting with a phosphate through a glycogen phosphorylase resulting in a alpha-D-glucose-1-phosphate and a dextrin. The dextrin is then hydrated through a glycogen phosphorylase-limit dextrin α-1,6-glucohydrolase resulting in the release of a debranched limit dextrin and a maltotetraose. This compound can also be incorporated into the cytoplasm through a maltose ABC transporter. The maltotetraose interacts with a phosphate through a maltodextrin phosphorylase releasing a alpha-D-glucose-1-phosphate and a maltotriose. The maltotriose can also be incorporated through a maltose ABC transporter. The maltotriose can then interact with water through a maltodextrin glucosidase resulting in a D-glucose and a D-maltose. D-maltose can also be incorporated through a maltose ABC transporter The D-maltose can then interact with a maltotriose through a amylomaltase resulting in a maltotetraose and a D-glucose. The D-glucose is then phosphorylated through an ATP driven glucokinase resulting in a hydrogen ion, an ADP and a Beta-D-glucose 6-phosphate

## Steps
1. β-D-fructofuranose [Periplasmic Space] + HPr - phosphorylated [Cytosol] => β-D-fructofuranose 6-phosphate [Cytosol] + HPr [Cytosol]; catalysed by mannose PTS permease (manY, manZ, manX) in Inner Membrane
2. Transport: Phosphate [Cytosol] + β-D-fructofuranose 6-phosphate [Periplasmic Space] => Phosphate [Periplasmic Space] + β-D-fructofuranose 6-phosphate [Cytosol]; transporter: Hexose phosphate transport protein (uhpT)
3. β-D-fructofuranose 6-phosphate => β-D-Glucose 6-phosphate; catalysed by phosphoglucose isomerase (pgi); EC 5.3.1.9; in Cytosol
4. Transport: β-D-Glucose 6-phosphate [Periplasmic Space] + Phosphate [Cytosol] => Phosphate [Periplasmic Space] + β-D-Glucose 6-phosphate [Cytosol]; transporter: Hexose phosphate transport protein (uhpT)
5. β-D-Glucose 6-phosphate => β-D-glucose 1-phosphate; catalysed by Putative beta-phosphoglucomutase (ycjU); EC 5.4.2.6; in Cytosol
6. β-D-glucose 1-phosphate => α-D-glucose-1-phosphate; spontaneous; in Cytosol
7. Thymidine 5'-triphosphate + α-D-glucose-1-phosphate + Hydrogen Ion => dTDP-D-glucose + Pyrophosphate; catalysed by dTDP-glucose pyrophosphorylase (rffH); EC 2.7.7.24
8. dTDP-D-glucose => Water + dTDP-4-dehydro-6-deoxy-D-glucose; catalysed by dTDP-glucose 4,6-dehydratase 2 (rffG); EC 4.2.1.46
9. dTDP-4-dehydro-6-deoxy-D-glucose => dTDP-4-dehydro-β-L-rhamnose; catalysed by dTDP-4-dehydrorhamnose 3,5-epimerase (rfbC); EC 5.1.3.13
10. dTDP-4-dehydro-β-L-rhamnose + Hydrogen Ion + NADPH => NADP + Deoxythymidine diphosphate-l-rhamnose; catalysed by dTDP-4-dehydrorhamnose reductase (rfbD); EC 1.1.1.133; in Cytosol
11. α-D-glucose-1-phosphate + UDP-galactose => Uridine diphosphate glucose + Galactose 1-phosphate; catalysed by galactose-1-phosphate uridylyltransferase (galT)
12. α-D-glucose-1-phosphate + Hydrogen Ion + Adenosine triphosphate => ADP-glucose + Pyrophosphate; catalysed by glucose-1-phosphate adenylyltransferase (glgC); EC 2.7.7.27
13. ADP-glucose + Amylose <=> Adenosine diphosphate + Amylose; catalysed by Glycogen synthase (glgA); EC 2.4.1.21
14. α-D-glucose-1-phosphate + Amylose <=> Phosphate + Glycogen; catalysed by maltodextrin phosphorylase (malP); EC 2.4.1.1; in Cytosol
15. Glycogen <=> α,α-trehalose; catalysed by Glycogen debranching enzyme (glgX); EC 3.2.1.-
16. α,α-trehalose [Periplasmic Space] + HPr - phosphorylated [Cytosol] => Trehalose 6-phosphate [Cytosol] + HPr [Cytosol]; catalysed by trehalose PTS permease (treB, crr) in Inner Membrane; EC 2.7.1.69
17. Trehalose 6-phosphate + Water => Phosphate + α,α-trehalose; catalysed by Trehalose-phosphate phosphatase (otsB); EC 3.1.3.12; in Cytosol
18. α,α-trehalose + Water => α-D-Glucose + β-D-Glucose; catalysed by Periplasmic trehalase (treA); EC 3.2.1.28; in Outer Membrane
19. α-D-Glucose => D-Glucose; in Cytosol
20. Transport: D-Glucose [Periplasmic Space] => D-Glucose [Cytosol]; transporter: PTS system maltose- and glucose-specific EIICB component (malX)
21. D-Glucose [Periplasmic Space] + [PTS enzyme I]-Nπ-phospho-L-histidine [Cytosol] => β-D-glucose 1-phosphate [Cytosol] + [PTS enzyme I]-L-histidine [Cytosol]; catalysed by glucose PTS permease (ptsG, crr) in Inner Membrane
22. D-Glucose + Adenosine triphosphate => Adenosine diphosphate + Hydrogen Ion + β-D-Glucose 6-phosphate; catalysed by Glucokinase (glk)
23. β-D-Glucose 6-phosphate <=> Glucose 6-phosphate; spontaneous
24. Glucose 6-phosphate + Uridine diphosphate glucose => Trehalose 6-phosphate + Hydrogen Ion + Uridine 5'-diphosphate; catalysed by Alpha,alpha-trehalose-phosphate synthase [UDP-forming] (otsA); EC 2.4.1.15; in Cytosol
25. Glucose 6-phosphate <=> α-D-glucose-1-phosphate; catalysed by Phosphoglucomutase-1 (PGM1)
26. β-D-Glucose [Periplasmic Space] + HPr - phosphorylated [Cytosol] => β-D-Glucose 6-phosphate [Cytosol] + HPr [Cytosol]; catalysed by glucose PTS permease (ptsG, crr) in Inner Membrane; EC 2.7.1.69
27. Adenosine triphosphate + β-D-Glucose => Hydrogen ion + Adenosine diphosphate + β-D-Glucose 6-phosphate; catalysed by Glucokinase (glk); EC 2.7.1.2; in Cytosol
28. Water + α,α-trehalose => β-D-Glucose + α-D-Glucose; catalysed by Cytoplasmic trehalase (treF); EC 3.2.1.28
29. Glycogen + Phosphate => α-D-glucose-1-phosphate + Dextrin; catalysed by glycogen phosphorylase (glgP); EC 2.4.1.1
30. Water + Dextrin => Maltotetraose + debranched limit dextrin; catalysed by Glycogen debranching enzyme (glgX); EC 3.2.1.-
31. Maltotetraose [Periplasmic Space] + Adenosine triphosphate [Cytosol] + Water [Cytosol] => Maltotetraose [Cytosol] + Phosphate [Cytosol] + Hydrogen Ion [Cytosol] + Adenosine diphosphate [Cytosol]; catalysed by maltose ABC transporter (malK, malE, malF, malG) in Inner Membrane; EC 3.6.3.19
32. Maltotetraose + Phosphate => α-D-glucose-1-phosphate + Maltotriose; catalysed by maltodextrin phosphorylase (malP)
33. Maltotriose [Periplasmic Space] + Adenosine triphosphate [Cytosol] + Water [Cytosol] => Adenosine diphosphate [Cytosol] + Phosphate [Cytosol] + Hydrogen Ion [Cytosol] + Maltotriose [Cytosol]; catalysed by maltose ABC transporter (malK, malE, malF, malG) in Inner Membrane
34. Maltotriose + Water => D-Glucose + D-Maltose; catalysed by Maltodextrin glucosidase (malZ); EC 3.2.1.20; in Cytosol
35. D-Maltose [Periplasmic Space] + Adenosine triphosphate [Cytosol] + Water [Cytosol] => D-Maltose [Cytosol] + Phosphate [Cytosol] + Hydrogen Ion [Cytosol] + Adenosine diphosphate [Cytosol]; catalysed by maltose ABC transporter (malK, malE, malF, malG) in Inner Membrane
36. D-Maltose + Maltotriose => Maltotetraose + D-Glucose; catalysed by 4-alpha-glucanotransferase (malQ); EC 2.4.1.25
37. D-Fructose + α-D-glucose-1-phosphate <=> Sucrose + Phosphate; catalysed by Putative sucrose phosphorylase (ycjM)
38. Sucrose + Water <=> D-Fructose + D-Glucose; catalysed by Maltodextrin glucosidase (malZ); EC 3.2.1.20; in Cytosol
39. D-Fructose + Adenosine triphosphate => Adenosine diphosphate + Hydrogen Ion + β-D-fructofuranose 6-phosphate; catalysed by Fructokinase (mak); in Cytosol

## Linked pathways
Glycolysis and Pyruvate Dehydrogenase (SMP0000807) via β-D-Glucose 6-phosphate

## Proteins
Glycogen phosphorylase (glgP, P0AC86); [PTS enzyme I]-Nπ-phospho-L-histidine; [PTS enzyme I]-L-histidine; Maltose/maltodextrin import ATP-binding protein MalK (malK, P68187); Glucose-specific phosphotransferase enzyme IIA component (crr, P69783); PTS system mannose-specific EIIAB component (manX, P69797); Glycogen debranching enzyme (glgX, P15067); Periplasmic trehalase (treA, P13482); PTS system glucose-specific EIICB component (ptsG, P69786); 4-alpha-glucanotransferase (malQ, P15977); dTDP-4-dehydrorhamnose 3,5-epimerase (rfbC, P37745); dTDP-glucose 4,6-dehydratase 2 (rffG, P27830); dTDP-4-dehydrorhamnose reductase (rfbD, P37760); Maltose-binding periplasmic protein (malE, P0AEX9); Glucose-6-phosphate isomerase (pgi, P0A6T1); Glucokinase (glk, P0A6V8); Glycogen synthase (glgA, P0A6U8); Phosphocarrier protein HPr (ptsH, P0AA04); PTS system maltose- and glucose-specific EIICB component (malX, P19642); Maltose transport system permease protein malF (malF, P02916); Maltodextrin glucosidase (malZ, P21517); Maltose transport system permease protein malG (malG, P68183); Mannose permease IID component (manZ, P69805); Mannose permease IIC component (manY, P69801); Hexose phosphate transport protein (uhpT, P0AGC0); Maltodextrin phosphorylase (malP, P00490); Galactose-1-phosphate uridylyltransferase (galT, P09148); Putative sucrose phosphorylase (ycjM, P76041); Phosphoglucomutase-1 (PGM1, P36871); Trehalose-phosphate phosphatase (otsB, P31678); Alpha,alpha-trehalose-phosphate synthase [UDP-forming] (otsA, P31677); Glucose-1-phosphate thymidylyltransferase 2 (rffH, P61887); Glucose-1-phosphate adenylyltransferase (glgC, P0A6V1); Putative beta-phosphoglucomutase (ycjU, P77366); Fructokinase (mak, P23917); PTS system trehalose-specific EIIBC component (treB, P36672); Cytoplasmic trehalase (treF, P62601)

## Metabolites
ADP-glucose; Adenosine diphosphate; Adenosine triphosphate; Amylose; D-Fructose; D-Glucose; D-Maltose; Deoxythymidine diphosphate-l-rhamnose; Dextrin; Galactose 1-phosphate; Glucose 6-phosphate; Glycogen; Hydrogen Ion; Hydrogen ion; Maltotetraose; Maltotriose; NADP; NADPH; Phosphate; Pyrophosphate; Sucrose; Thymidine 5'-triphosphate; Trehalose 6-phosphate; UDP-galactose; Uridine 5'-diphosphate; Uridine diphosphate glucose; Water; dTDP-4-dehydro-6-deoxy-D-glucose; dTDP-4-dehydro-β-L-rhamnose; dTDP-D-glucose; debranched limit dextrin; α,α-trehalose; α-D-Glucose; α-D-glucose-1-phosphate; β-D-Glucose; β-D-Glucose 6-phosphate; β-D-fructofuranose; β-D-fructofuranose 6-phosphate; β-D-glucose 1-phosphate

## References
PMID 7012137, PMID 7966338, PMID 1856235, PMID 14882337, PMID 4625870, PMID 12782623, PMID 19028900

Pathway: Starch and Sucrose Metabolism (SMP0000958, PW000941)